Curated chemical-gene interactions, Comparative Toxicogenomics Database
Organism: Homo sapiens

The compound analog results in decreased expression of protein:
- BCL2, BIRC5, CCND1, MCL1 (PMID 25231984)
- ESR1 (PMID 17275315)

The compound affects the localization of protein:
- AIFM1 (PMID 19705353)

The compound analog results in increased cleavage of protein:
- PARP1 (PMID 25231984)

The compound analog results in decreased phosphorylation of protein:
- RELA (PMID 25231984)

The compound analog binds to protein:
- TNF (PMID 25231984)

The compound affects the activity of protein:
- VKORC1 (PMID 18278162)

Interactions in context:
- Amiodarone promotes the reaction [CYP2C9 protein results in increased metabolism of the compound] (PMID 14557374)
- CYP2C9 protein results in increased metabolism of the compound (PMID 14557374)
- Dichlorphenamide promotes the reaction [CYP2C9 protein results in increased metabolism of the compound] (PMID 14557374)
- estropipate promotes the reaction [CYP2C9 protein results in increased metabolism of the compound] (PMID 14557374)
- Niclosamide promotes the reaction [CYP2C9 protein results in increased metabolism of the compound] (PMID 14557374)
- Triiodothyronine promotes the reaction [CYP2C9 protein results in increased metabolism of the compound] (PMID 14557374)
- [CYP2D6 protein results in increased metabolism of 7-methoxy-4-(aminomethyl)coumarin] which results in increased chemical synthesis of the compound (PMID 23850985)
- Quinidine inhibits the reaction [[CYP2D6 protein results in increased metabolism of 7-methoxy-4-(aminomethyl)coumarin] which results in increased chemical synthesis of the compound] (PMID 23850985)
- PON1 protein results in increased hydrolysis of the compound (PMID 20353174)
- PON2 protein results in increased hydrolysis of the compound (PMID 20353174)
- PON3 protein results in increased hydrolysis of the compound analog (PMID 16099434, 16139510)
- the compound analog promotes the reaction [UGT1A1 protein results in increased glucuronidation of Bilirubin] (PMID 17599282)

Effects on cell and tissue processes:
- the compound analog inhibits the reaction [CXCL12 protein results in increased cell migration], in Hep G2 Cells (PMID 25231984)
- the compound analog results in decreased cell population proliferation, in Hep G2 Cells (PMID 25231984)
- the compound analog results in decreased cell population proliferation, in Hepatocytes, Cell Line, Tumor (PMID 25231984)
- the compound results in decreased cell population proliferation, in Skin, Cell Line, Tumor (PMID 25724286)
- the compound results in decreased cell population proliferation, in Fetus, Lung, Fibroblasts, Cell Line (PMID 25724286)
- the compound analog results in increased positive regulation of cell death, in Hep G2 Cells (PMID 30368977)
- the compound analog results in decreased positive regulation of mitochondrial membrane potential, in Hep G2 Cells (PMID 30368977)
- the compound analog results in increased regulation of cell cycle, in Hep G2 Cells (PMID 30368977)
- [the compound analog results in increased regulation of cell cycle] which results in increased S phase, in Hep G2 Cells (PMID 30368977)

Compound: Coumarins (MeSH D003374)
